SLC2A1-DT (Homo sapiens): relations recorded in Comparative Toxicogenomics Database

SLC2A1-DT is affected by bisphenol A [PMID 31601247, 33391824]; silicon dioxide [PMID 34973136]; sunitinib [PMID 31533062].